Cd2ap mouse PMID:15956777
GO-CAM causal activity model. Organism: Mus musculus.

Activities:
1. activity of Cd2ap [direct assay: PMID 15956777]
   occurs in: vesicle [PMID 15956777]

2. activity of Cd2ap [direct assay: PMID 15956777]
   occurs in: late endosome [PMID 15956777]

3. activity of Cd2ap [direct assay: PMID 15956777]
   occurs in: podocyte [PMID 15956777]

4. actin binding, enabled by Cd2ap [direct assay: PMID 15956777]

Gene products: Cd2ap